sorbin and SH3 domain containing protein 1
KEGG ortholog K06086
Symbol: SORBS1, SH3D5, PONSIN, CAP

Pathways:
PPAR signaling pathway (map03320)
IgSF CAM signaling (map04517)
Adherens junction (map04520)
Insulin signaling pathway (map04910)

Genes in model organisms:
Homo sapiens (human): SORBS1
Mus musculus (house mouse): Sorbs1
Drosophila melanogaster (fruit fly): CAP
Caenorhabditis elegans (nematode): sorb-1
Rattus norvegicus (rat): Sorbs1
Danio rerio (zebrafish): sorbs1

Cross-references:
GO: 0005070

References:
Lin WH et al. Cloning, mapping, and characterization of the human sorbin and SH3 domain containing 1 (SORBS1) gene: a protein associated with c-Abl during insulin signaling in the hepatoma cell line Hep3B. Genomics 74:12-20 (2001) doi:10.1006/geno.2001.6541
